Organism: Pseudomonas aeruginosa PAO1
Location: Periplasmic
Specific function: binding

## Gene Ontology
Function: binding

Protein: conserved hypothetical protein (PA4045); also called btuF; yadT